F13A1 (coagulation factor XIII, A1 polypeptide)
Signalling relations curated in SPIKE. Organism: Homo sapiens.

Member of: F13 (complex)
Upstream: F2 activates (+) F13A1 [Achyuthan 1998, PMID 9546612]
Interacts with: FGG (IP) [PMID 16189514]